Arginine deiminase (gene ARCA, UniProt A1AJF5, HMDBP12551); also called ADI, Arginine dihydrolase, AD

Organism: Escherichia coli APEC O1
EC: 3.5.3.6

Associated metabolites
Carbamoyl

Pathways
Arginine biosynthesis (map00220); Biosynthesis of secondary metabolites (map01110); L-arginine degradation via ADI pathway

Gene Ontology
Biological process: arginine catabolic process to ornithine
Cellular component: cytoplasm
Molecular function: arginine deiminase activity

References
PMID 17293413